Ellagic acid (cpd07674) in ModelSEED biochemistry

formula C14H4O8, charge -2, mass 302.0; SMILES O=c1c(O)cc2c([O-])oc3c(=O)c([O-])cc4c(O)oc1c2c43; InChIKey CYFXRGFESOFDNS-UHFFFAOYSA-L

Synonyms: ellagate

KEGG C10788; MetaCyc CPD-17769

Formed in:
- Pedunculagin <=> D-Glucose + 3 H+ + 2 Ellagic acid (rxn42483, EC 3.1.1.M1)
- 3,4,5,3',4',5'-hexahydroxydiphenate <=> 2 H2O + Ellagic acid (rxn46023)
Consumed in:
- H2O + Ellagic acid <=> 3,4,8,9,10-pentahydroxy-6-oxobenzo[c]chromene-1-carboxylate (rxn44629)